Enzyme: beta-seco-amyrin synthase
EC 5.4.99.54
Class: Isomerases > Intramolecular transferases > Transferring other groups
Systematic name: (3S)-2,3-epoxy-2,3-dihydrosqualene mutase (cyclizing, beta-seco-amyrin-forming)

## Reaction
* (3S)-2,3-epoxy-2,3-dihydrosqualene = beta-seco-amyrin

## Reactions in KEGG
* (S)-2,3-Epoxysqualene <=> beta-seco-Amyrin (R09914)

## Substrates
* (3S)-2,3-epoxy-2,3-dihydrosqualene

## Products
* beta-seco-amyrin

## Pathways
* Sesquiterpenoid and triterpenoid biosynthesis (map00909)

## Comment
* The enzyme from Arabidopsis thaliana is multifunctional and produces about equal amounts of alpha- and beta-seco-amyrin. See EC 5.4.99.52, alpha-seco-amyrin synthase.

## Orthologs
* seco-amyrin synthase (PEN6, K16204): Arabidopsis AT1G78500

## History
* EC 5.4.99.54 created 2011

## References
* Shibuya M et al. Origin of structural diversity in natural triterpenes: direct synthesis of seco-triterpene skeletons by oxidosqualene cyclase. J Am Chem Soc 129:1450-5 (2007) PMID:17263431
